RHEA:16685: dolichol O-acyltransferase

Enzyme classification: EC 2.3.1.123, dolichol O-acyltransferase
Equation: a di-trans,poly-cis-dolichol + hexadecanoyl-CoA = a di-trans,poly-cis-dolichyl hexadecanoate + CoA
Left side:
- a di-trans,poly-cis-dolichol: POLYMER:19495; formula C20H36O(C5H8)n-1, charge (0)(0)n-1; polymer of CHEBI:16091
- hexadecanoyl-CoA [palmitoyl-CoA(4−)]: CHEBI:57379; formula C37H62N7O17P3S, charge -4; SMILES CCCCCCCCCCCCCCCC(=O)SCCNC(=O)CCNC(=O)[C@H](O)C(C)(C)COP(=O)([O-])OP(=O)([O-])OC[C@H]1O[C@@H](n2cnc3c(N)ncnc32)[C@H](O)[C@@H]1OP(=O)([O-])[O-]
Right side:
- a di-trans,poly-cis-dolichyl hexadecanoate: POLYMER:19497; formula C36H66O2(C5H8)n-1, charge (0)(0)n-1; polymer of CHEBI:29074
- CoA [coenzyme A(4−)]: CHEBI:57287; formula C21H32N7O16P3S, charge -4; SMILES CC(C)(COP(=O)([O-])OP(=O)([O-])OC[C@H]1O[C@@H](n2cnc3c(N)ncnc32)[C@H](O)[C@@H]1OP(=O)([O-])[O-])[C@@H](O)C(=O)NCCC(=O)NCCS
Status: approved, chemically balanced.
Gene Ontology function: GO:0047872 dolichol O-acyltransferase activity
Cross-references: MetaCyc DOLICHOL-O-ACYLTRANSFERASE-RXN; KEGG R02138

Literature: PMID:3121628
